Text mining of the figure suggests these Homo sapiens genes: EGF, IGF1, TGFBR1, AR, BAX, SMAD2, SMAD3, BCL2, PTEN, SMAD4, MDM2, MTOR, TRIM24

Caption: Major mechanisms of therapeutic resistance to androgen axis-targeting therapies in prostate cancer. A AR gene and mRNA amplifications to increase ligand sensitivity. B Utilization of nonandrogen ligands such as estradiol and glucocorticoids. C AR activation via alternative survival signaling pathways including PI3K/AKT, NF-κB, and RTKs. D AR coactivators can enhance AR sensitivity to various alternative ligands. E Utilization of alternative ligand synthesis pathways for conversion of adrenal androgen precursors. F Activation of TGF-β signaling pathway in EMT-to-MET interconversions. G Overexpression of prosurvival molecules such as Bcl-2 contributing to evasion of apoptosis activation. H AR splice variants with ligand-independent activation promote AR transcriptional programs in the absence of ligand
Paper: Mechanisms of Therapeutic Resistance in Prostate Cancer. Mary Nakazawa, et al. Curr Oncol Rep. ;19(2):13-13. PMC5812366, Fig. 1
Pathway figure: Major mechanisms of therapeutic resistance to androgen axis-targeting therapies in prostate cancer
